MCAT
Organism: Homo sapiens
Identifier: Q8IVS2
Protein name: Malonyl-CoA-acyl carrier protein transacylase, mitochondrial

Regulation collected from pathway and interaction resources:
MTF1 (Metal regulatory transcription factor 1) induces transcription of MCAT [ExTRI, SIGNOR, TRRUST, DoRothEA confidence D; PMID 10026134, 10605938, 11551972, 12716893, 15378601, 16423564, 17363595, 18023887, 18230604, 20979157, 21870250, 23374901]

Intercellular roles and location: intracellular